Pathway figure: PAK4 signaling in health and disease: defining the PAK4–CREB axis
Paper: PAK4 signaling in health and disease: defining the PAK4–CREB axis. So-Yoon Won, et al. Exp Mol Med. 2019 Feb;51(2):11. PMC6372590, F4
Text mining of the figure suggests these Mus musculus genes: Crtc1, Bdnf, Bc1

Caption: In the cytosol, CRTC1 is phosphorylated at S151 by the cAMP-SIK pathway and is inactivated through interactions with 14–3–3 proteins. Ca2 + influx through L-type VGCCs stimulates calcineurin-dependent CRTC1 dephosphorylation. CRTC1 is activated by calcineurin-dependent dephosphorylation. Dephosphorylated CRTC1 is translocated to the nucleus, where it is likely phosphorylated at S215 by PAK4, which triggers CREB-mediated transcription. In PD, oxidative stress and aggregated α-Syn decrease PAK4 activity and reduce pCRTC1S215 levels, which subsequently decrease the expression of CREB target genes such as BDNF, Bcl-2, and PGC-1α, leading to dopaminergic neuron death. CRE, cAMP response element; CREB CRE-binding protein, CRTC1 CREB-regulated transcription coactivator 1, CBP CREB-binding protein, SIK1 salt-inducible kinase 1, VGCC voltage-gated calcium channel, BDNF brain-derived neurotrophic factor, Bcl-2 B-cell lymphoma 2, PGC-1α peroxisome proliferator-activated receptor gamma coactivator 1 alpha, TH tyrosine hydroxylase
